Functional category: Function unknown (part 2 of 2)
Species: Bacteria and Archaea
Database: COG database 2024

Orthologous groups:
- Uncharacterized conserved protein, DUF2117 domain (COG4069)
- Uncharacterized conserved protein, DUF2118 domain (COG4072)
- Uncharacterized conserved protein MJ0501 (COG4073)
- Uncharacterized conserved protein MJ1244, distantly related to nitrogen regulatory protein PII (COG4075)
- Uncharacterized conserved protein MJ0491 (COG4077)
- Uncharacterized conserved protein, DUF2121 domain (COG4079)
- Uncharacterized conserved protein MJ0452 (COG4081)
- YpuA: Uncharacterized conserved protein YpuA, DUF1002 family (COG4086)
- Uncharacterized membrane protein, DUF1614 domain (COG4089)
- Uncharacterized conserved protein MTH_862 (COG4090)
- Uncharacterized conserved protein, DUF2125 domain (COG4093)
- Uncharacterized conserved protein, DUF1501 family (COG4102)
- Uncharacterized membrane protein, DUF1648 family (COG4194)
- Uncharacterized conserved protein, DUF2126 family (COG4196)
- Uncharacterized conserved protein, DUF1015 family (COG4198)
- Uncharacterized conserved protein, contains a phytase-like domain (COG4222)
- Uncharacterized conserved protein (COG4223)
- YnzC: Uncharacterized conserved protein YnzC, member of SOS regulon, UPF0291/DUF896 family (COG4224)
- YybS: Uncharacterized conserved protein YybS, DUF2232 family (COG4241)
- Uncharacterized membrane protein (COG4244)
- TerY: Uncharacterized conserved protein YegL, contains vWA domain of TerY type (COG4245)
- Uncharacterized conserved protein, contains a phytase-like domain (COG4246)
- Uncharacterized conserved protein, DUF2345 family (COG4253)
- Uncharacterized conserved protein, DUF4810 domain (COG4259)
- YjgN: Uncharacterized membrane protein YjgN, DUF898 family (COG4269)
- Uncharacterized membrane protein, DUF1634 domain (COG4272)
- Uncharacterized conserved protein, contains metal-binding DGC domain (COG4273)
- Uncharacterized conserved protein, contains GYD domain (COG4274)
- Uncharacterized conserved protein (COG4278)
- Uncharacterized protein, contains SWIM-type Zn finger domain (COG4279)
- Uncharacterized membrane protein (COG4280)
- Uncharacterized conserved protein (COG4288)
- Uncharacterized conserved protein, DUF2264 domain (COG4289)
- Uncharacterized membrane protein (COG4291)
- LtrA: Low temperature requirement protein LtrA (function unknown) (COG4292)
- Uncharacterized conserved protein, DUF1802 family (COG4293)
- Uncharacterized conserved protein, DUF2262 domain (COG4296)
- YjlB: Uncharacterized conserved protein YjlB, cupin superfamily (COG4297)
- YiaAB: Uncharacterized conserved protein, YiaAB domain (COG4298)
- Uncharacterized conserved protein, DUF2247 domain (COG4304)
- Uncharacterized conserved protein, DUF2321 domain (COG4306)
- Uncharacterized conserved protein, DUF2248 family (COG4307)
- Predicted lipoprotein with conserved Yx(FWY)xxD motif (function unknown) (COG4315)
- Uncharacterized conserved protein, DUF2251 domain (COG4316)
- Uncharacterized conserved protein, ParB_N_Srx_like superfamily (COG4318)
- Uncharacterized conserved protein, DUF2252 family (COG4320)
- Uncharacterized protein, contains DUF2272 domain (COG4322)
- Uncharacterized conserved protein, DUF962 domain (COG4323)
- Uncharacterized membrane protein, DUF2254 family (COG4325)
- Uncharacterized membrane protein, DUF4212 domain (COG4327)
- Uncharacterized membrane protein, DUF2243 domain (COG4329)
- Uncharacterized membrane protein, DUF1361 domain (COG4330)
- Uncharacterized membrane protein, DUF2127 domain (COG4331)
- Uncharacterized conserved protein, DUF1062 domain (COG4332)
- Uncharacterized conserved protein, DUF1643 domain (COG4333)
- Uncharacterized conserved protein, DUF2255 domain (COG4334)
- Uncharacterized conserved protein, DUF2256 family (COG4338)
- YpjA: Uncharacterized membrane protein YpjA (COG4347)
- Uncharacterized conserved protein, DUF2316 domain (COG4367)
- Uncharacterized conserved protein (COG4370)
- Uncharacterized protein, contains DUF3084 domain (COG4372)
- Uncharacterized conserved protein, DUF2325 domain (COG4378)
- Uncharacterized conserved protein, DUF799 domain (COG4380)
- Uncharacterized conserved protein, DUF2322 domain (COG4390)
- Uncharacterized protein, contains Zn-finger domain (COG4391)
- YheB: Uncharacterized membrane protein YheB, UPF0754 family (COG4399)
- Uncharacterized conserved protein, DUF2330 domain (COG4402)
- Uncharacterized conserved protein (COG4408)
- Uncharacterized membrane protein, DUF1003 domain (COG4420)
- Uncharacterized membrane protein (COG4425)
- Uncharacterized conserved protein, DUF2332 domain (COG4427)
- YdeI: Uncharacterized conserved protein YdeI, YjbR/CyaY-like superfamily, DUF1801 family (COG4430)
- Uncharacterized conserved protein (COG4443)
- Uncharacterized conserved protein, DUF1499 family (COG4446)
- Uncharacterized conserved protein, DUF1778 family (COG4453)
- VagC: Virulence-associated protein VagC (function unknown) (COG4456)
- Uncharacterized conserved protein, DUF4440 domain (COG4460)
- Uncharacterized conserved protein Veg, DUF1021 family (COG4466)
- YutD: Uncharacterized conserved protein YutD, DUF1027 family (COG4470)
- YlbG: Uncharacterized conserved protein YlbG, UPF0298 family (COG4471)
- Uncharacterized conserved protein, UPF0297 family (COG4472)
- YktA: Uncharacterized conserved protein YktA, UPF0223 family (COG4476)
- Uncharacterized membrane protein (COG4478)
- YozE: Uncharacterized conserved protein YozE, UPF0346 family (COG4479)
- Uncharacterized conserved protein, DUF951 family (COG4481)
- YqgQ: Uncharacterized conserved protein YqgQ, DUF910 family (COG4483)
- YfhO: Uncharacterized membrane protein YfhO (COG4485)
- Uncharacterized conserved protein, contains DUF2130 domain (COG4487)
- YktB: Uncharacterized conserved protein YktB, UPF0637 family (COG4493)
- Uncharacterized conserved protein, DUF4176 domain (COG4495)
- YwiB: Uncharacterized beta-barrel protein YwiB, DUF1934 family (COG4506)
- Uncharacterized conserved protein (COG4509)
- Uncharacterized conserved protein, DUF1820 domain (COG4517)
- Uncharacterized conserved protein (COG4519)
- Uncharacterized conserved protein (COG4530)
- SnoaL: Uncharacterized conserved protein, contains SnoaL-like domain (COG4538)
- Uncharacterized membrane protein (COG4541)
- Uncharacterized conserved protein, contains a C-terminal beta-barrel porin domain (COG4625)
- Uncharacterized conserved protein, DUF2132 family (COG4628)
- YvbJ: Uncharacterized protein YvbJ, contains N-terminal Zn ribbon domain (COG4640)
- Uncharacterized membrane protein (COG4648)
- TPR1: TPR-like repeat domain (COG4649)
- Uncharacterized conserved protein, DUF1430 domain (COG4652)
- YfaP: Uncharacterized conserved protein YfaP, DUF2135 family (COG4676)
- YiaA: Uncharacterized membrane protein YiaA (COG4682)
- Uncharacterized membrane protein (COG4684)
- YfaA: Uncharacterized conserved protein YfaA, DUF2138 family (COG4685)
- Uncharacterized conserved protein, DUF956 family (COG4687)
- Uncharacterized conserved protein, DUF2139 domain (COG4697)
- YpmS: Uncharacterized conserved protein YpmS, DUF2140 family (COG4698)
- Uncharacterized conserved protein, DUF1033 domain (COG4699)
- Uncharacterized conserved protein ECs_4300, contains TPR-like domain (COG4700)
- Uncharacterized conserved protein (COG4701)
- Uncharacterized conserved protein, UPF0303 family (COG4702)
- YkuJ: Uncharacterized conserved protein YkuJ, DUF1797 family (COG4703)
- Uncharacterized conserved protein, DUF2141 family (COG4704)
- Uncharacterized membrane-anchored protein (COG4705)
- Uncharacterized membrane protein (COG4709)
- Uncharacterized membrane protein (COG4711)
- Uncharacterized membrane protein, DUF2142 domain (COG4713)
- Uncharacterized membrane-anchored protein (COG4714)
- SWIM: Uncharacterized protein, contains SWIM-type Zn finger domain (COG4715)
- Myosin-crossreactive antigen  (function unknown) (COG4716)
- Uncharacterized conserved protein, UCP014979 family (COG4719)
- Uncharacterized conserved protein, DUF2145 domain (COG4727)
- Uncharacterized conserved protein, DUF1653 family (COG4728)
- Uncharacterized conserved protein, DUF1850 family (COG4729)
- Uncharacterized conserved protein, DUF2147 family (COG4731)
- YaaW: Uncharacterized conserved protein YaaW, UPF0174 family (COG4735)
- Uncharacterized conserved protein (COG4737)
- Uncharacterized conserved protein, contains ferredoxin domain (COG4739)
- Uncharacterized conserved protein, DUF2149 domain (COG4744)
- Uncharacterized conserved protein (COG4746)
- Uncharacterized conserved protein, contains restriction enzyme R protein N terminal (HSDR_N) domain (COG4748)
- Uncharacterized conserved protein, DUF2150 domain (COG4749)
- Uncharacterized conserved protein (COG4752)
- Uncharacterized conserved protein, DUF2153 domain (COG4755)
- Uncharacterized conserved protein, UPF0548 family (COG4762)
- YcfT: Uncharacterized membrane protein YcfT (COG4763)
- Uncharacterized conserved protein, DUF2155 domain (COG4765)
- Uncharacterized conserved protein YoxC, contains an MCP-like domain (COG4768)
- Uncharacterized membrane protein (COG4803)
- Uncharacterized conserved protein, DUF885 family (COG4805)
- YehS: Uncharacterized conserved protein YehS, DUF1456 family (COG4807)
- YehR: Uncharacterized lipoprotein YehR, DUF1307 family (COG4808)
- YobD: Uncharacterized membrane protein YobD, UPF0266 family (COG4811)
- Uncharacterized conserved protein with an alpha/beta hydrolase fold (COG4814)
- Uncharacterized membrane protein MJ1443, UPF0132 family (COG4818)
- Uncharacterized membrane protein, DUF1622 family (COG4828)
- Uncharacterized conserved protein, DUF2184 domain (COG4834)
- Uncharacterized conserved protein, DUF1149 family (COG4835)
- YwzB: Uncharacterized membrane protein YwzB (COG4836)
- YfkK: Uncharacterized conserved protein YfkK, UPF0435 family (COG4840)
- YebE: Uncharacterized conserved protein YebE, UPF0316/DUF2179 family (COG4843)
- YuzB: Uncharacterized conserved protein YuzB, UPF0349 family (COG4844)
- Uncharacterized conserved protein, DUF2175 family (COG4847)
- Uncharacterized membrane protein (COG4852)
- Uncharacterized membrane protein AF1626, predicted component of bacteriocin or quorum sensing system, DUF2178 family (COG4854)
- Uncharacterized membrane-anchored protein (COG4858)
- Uncharacterized protein, contains DUF2185 domain (COG4859)
- Uncharacterized conserved protein (COG4861)
- Uncharacterized conserved protein, contains von Willebrand factor type A (vWFA) domain (COG4867)
- Uncharacterized conserved protein, UPF0371 family (COG4868)
- Uncharacterized membrane protein (COG4872)
- YkvS: Uncharacterized conserved protein YkvS, DUF2187 family (COG4873)
- Uncharacterized conserved protein, DUF2194 domain (COG4878)
- Uncharacterized protein, contains DUF2192 domain (COG4879)
- Uncharacterized conserved protein, DUF2193 domain (COG4883)
- Uncharacterized conserved protein (COG4885)
- Uncharacterized metal-binding protein MJ0455, DUF1847 family (COG4887)
- Predicted outer membrane lipoprotein (COG4890)
- Uncharacterized conserved protein (COG4891)
- Uncharacterized conserved protein, DUF2195 domain (COG4893)
- YwbE: Uncharacterized conserved protein YwbE, DUF2196 family (COG4895)
- YlaI: Uncharacterized conserved protein YlaI, DUF2197 family (COG4896)
- CsbA: General stress protein CsbA (function unknown) (COG4897)
- Uncharacterized conserved protein, DUF2200 family (COG4898)
- Uncharacterized conserved protein, DUF2199 domain (COG4899)
- Uncharacterized conserved protein (COG4904)
- Uncharacterized membrane protein (COG4905)
- Uncharacterized membrane protein, DUF2206 domain (COG4906)
- Uncharacterized membrane protein (COG4907)
- Uncharacterized conserved protein, DUF2203 domain (COG4911)
- Uncharacterized conserved protein, contains a C-terminal ATPase domain (COG4913)
- Uncharacterized conserved protein (COG4916)
- Uncharacterized membrane protein, DUF2208 domain (COG4920)
- Uncharacterized conserved protein, DUF2209 domain (COG4921)
- Uncharacterized membrane-anchored protein (COG4929)
- Uncharacterized conserved protein, DUF1109 domain (COG4944)
- Uncharacterized N-terminal domain of tricorn protease, contains WD40 repeats (COG4946)
- Uncharacterized membrane-anchored protein, DUF3422 domain (COG4949)
- YciW1: CMD domain of uncharacterized protein YciW (function unknown) (COG4950)
- Uncharacterized conserved protein, DUF2000 domain (COG4954)
- YpbB: Uncharacterized conserved protein YpbB, contains C-terminal HTH domain (COG4955)
- Uncharacterized membrane protein, DUF2157 domain (COG4984)
- YraI: Uncharacterized conserved protein YraI (COG4991)
- Uncharacterized protein CV0675, UCP033623 family (COG4994)
- Uncharacterized conserved protein, contains CHAT domain (COG4995)
- Uncharacterized conserved protein, DUF2344 family (COG5011)
- Uncharacterized conserved protein (COG5135)
- Uncharacterized protein (COG5227)
- Uncharacterized conserved protein (COG5255)
- Uncharacterized conserved protein, DUF1800 family (COG5267)
- Uncharacterized secreted protein, contains LVIVD repeats, choice-of-anchor domain (COG5276)
- YydB: Uncharacterized conserved protein YydD, contains DUF2326 domain (COG5293)
- YxeA: Uncharacterized conserved protein YxeA, DUF1093 family (COG5294)
- Uncharacterized protein, contains DUF4139 domain (COG5316)
- Uncharacterized conserved protein, DUF1465 domain (COG5317)
- Uncharacterized conserved protein, DUF1178 domain (COG5319)
- Uncharacterized conserved protein (COG5321)
- Uncharacterized conserved protein, UPF0262 family (COG5328)
- Uncharacterized conserved protein, DUF2336 family (COG5330)
- Uncharacterized conserved protein (COG5338)
- YdgA: Uncharacterized conserved protein YdgA, DUF945 family (COG5339)
- Uncharacterized conserved protein (COG5341)
- Uncharacterized conserved protein, DUF2333 domain (COG5345)
- Uncharacterized membrane protein (COG5346)
- Uncharacterized conserved protein, DUF983 family (COG5349)
- Uncharacterized conserved protein, DUF2169 domain (COG5351)
- YpmB: Uncharacterized conserved protein YpmB, contains C-terminal PepSY domain (COG5353)
- Uncharacterized membrane protein (COG5373)
- Uncharacterized conserved protein (COG5381)
- Uncharacterized conserved protein, DUF721 domain (COG5389)
- YqjE: Uncharacterized membrane protein YqjE (COG5393)
- Uncharacterized membrane protein, DUF2306 domain (COG5395)
- Uncharacterized conserved protein, DUF2286 domain (COG5399)
- Uncharacterized conserved protein (COG5400)
- Uncharacterized protein, contains DUF1214 domain (COG5402)
- Uncharacterized conserved protein, DUF937 domain (COG5403)
- Uncharacterized integral membrane protein (COG5413)
- YrvD: Uncharacterized integral membrane protein YrvD (COG5416)
- Predicted conserved protein, DUF523 domain (COG5418)
- Uncharacterized protein, UPF0437 family (COG5420)
- Predicted metal-binding protein, DUF2284 domain (COG5423)
- Usg: Usg protein (tryptophan operon, function unknown) (COG5425)
- Predicted membrane glycosyltransferase AF0583, Arch_YYY/DUF2298 family (COG5427)
- Uncharacterized conserved protein, DUF1223 domain (COG5429)
- Uncharacterized membrane protein (COG5436)
- Uncharacterized membrane protein (COG5438)
- YfaQ: Uncharacterized conserved protein YfaQ, DUF2300 domain (COG5445)
- Uncharacterized conserved protein, DUF1491 domain (COG5447)
- Uncharacterized conserved protein, DUF2460 domain (COG5448)
- Predicted secreted protein (COG5451)
- Uncharacterized conserved protein (COG5453)
- Uncharacterized alphaproteobacterial protein, DUF1467 family (COG5454)
- Uncharacterized conserved protein, DUF1489 domain (COG5458)
- Uncharacterized conserved protein, DUF2164 family (COG5460)
- YgiB: Uncharacterized conserved protein YgiB, UPF0441/DUF1190 family, involved in bioifilm formation (COG5463)
- Predicted small metal-binding protein (COG5466)
- Uncharacterized conserved protein, DUF1476 domain (COG5467)
- Predicted lipoprotein involved in lipopolysaccharide assembly (COG5468)
- Predicted metal-binding protein (COG5469)
- Uncharacterized conserved protein, DUF1330 family (COG5470)
- Predicted small integral membrane protein (COG5472)
- Uncharacterized membrane protein (COG5473)
- YodC: Uncharacterized conserved protein YodC, DUF2158 family (COG5475)
- Small integral membrane protein, DUF2160 family (COG5477)
- Uncharacterized membrane protein (COG5480)
- Uncharacterized conserved protein, DUF465 domain (COG5481)
- Uncharacterized conserved protein, DUF2161 domain (COG5482)
- Uncharacterized conserved protein, DUF488 family (COG5483)
- YjcR: Uncharacterized conserved protein YjcR, contains N-terminal HTH domain (COG5484)
- Predicted metal-binding membrane protein (COG5486)
- YtjA: Uncharacterized membrane protein YtjA, UPF0391 family (COG5487)
- Uncharacterized membrane protein (COG5488)
- Uncharacterized conserved protein, DUF736 family (COG5489)
- Predicted secreted protein (COG5497)
- Uncharacterized membrane protein (COG5500)
- Uncharacterized conserved protein, DUF2267 family (COG5502)
- Uncharacterized membrane protein YjcL (COG5505)
- YueI: Uncharacterized conserved protein YueI, DUF2278 family (COG5506)
- YbaA: Uncharacterized conserved protein YbaA, DUF1428 family (COG5507)
- Uncharacterized conserved protein, DUF1674 domain (COG5508)
- Uncharacterized small protein, DUF1192 family (COG5509)
- Uncharacterized conserved protein, DUF1794 domain (COG5514)
- Uncharacterized conserved protein, DUF1737 domain (COG5515)
- YwaF: Uncharacterized membrane protein YwaF (COG5522)
- Uncharacterized membrane protein (COG5523)
- Uncharacterized membrane protein, DUF2269 family (COG5528)
- Uncharacterized membrane protein (COG5530)
- Uncharacterized membrane protein (COG5546)
- Uncharacterized membrane protein, DUF2273 family (COG5547)
- Uncharacterized membrane protein, UPF0136 family (COG5548)
- Uncharacterized conserved protein, DUF2277 domain (COG5552)
- Uncharacterized conserved protein, DUF2280 family (COG5556)
- Uncharacterized conserved protein, DUF2281 domain (COG5559)
- CGGC: Predicted metal-binding protein, contains CGGC domain (COG5561)
- Uncharacterized conserved protein CPn0794, contains PKD-like HAF repeats (COG5563)
- Predicted TIM-barrel enzyme (COG5564)
- Uncharacterized conserved protein, DUF1150 family (COG5568)
- Uncharacterized conserved protein, DUF465 domain (COG5570)
- Uncharacterized membrane protein, DUF2282 family (COG5572)
- YesL: Uncharacterized membrane protein YesL (COG5578)
- Mll0975: Uncharacterized conserved protein, DUF1810 family (COG5579)
- YpiB: Uncharacterized conserved protein YpiB, UPF0302 family (COG5582)
- Uncharacterized conserved protein YezD (COG5583)
- Uncharacterized conserved protein YtzB (COG5584)
- Uncharacterized protein, contains DUF2293 domain (COG5586)
- Uncharacterized protein, contains DUF2461 domain (COG5587)
- Uncharacterized conserved protein, DUF1326 domain (COG5588)
- Uncharacterized conserved protein, DUF2390 domain (COG5589)
- Uncharacterized conserved protein (COG5591)
- CHAD: CHAD domain, binds inorganic polyphosphates (COG5607)
- Predicted periplasmic lipoprotein (COG5618)
- Uncharacterized conserved protein, DUF2290 domain (COG5619)
- Uncharacterized conserved protein, DUF1851 domain (COG5620)
- Ssr3000: Uncharacterized protein Ssr3000, DUF2288 family (COG5626)
- YcfL: Uncharacterized conserved protein YcfL (COG5633)
- YukJ: Uncharacterized conserved protein YukJ, DUF2278 family (COG5634)
- SRPBCC: Uncharacterized protein, contains SRPBCC (START) domain (COG5637)
- Uncharacterized conserved protein, DUF2274 domain (COG5639)
- YceK: Uncharacterized conserved protein YceK (COG5645)
- Uncharacterized conserved protein, DUF1801 domain (COG5649)
- Uncharacterized membrane protein (COG5650)
- PPE: PPE-repeat protein (COG5651)
- YozQ: Uncharacterized sporulation protein YozQ (COG5876)
- Uncharacterized archaeal protein, DUF1102 domain (COG6109)
